PREX2 (phosphatidylinositol-3,4,5-trisphosphate-dependent Rac exchange factor 2)
Signalling relations curated in SPIKE. Organism: Homo sapiens.

- Downstream: PREX2 inhibits (-) PTEN by physical interaction [Fine 2009, PMID 19729658]
- Interacts with: PTEN (IP) [PMID 19729658]